Organism: Homo sapiens

Regulation collected from pathway and interaction resources:
- PRKCA (Protein kinase C alpha type) activates [this gene product] [PhosphoSite, SIGNOR, iPTMnet; PMID 24505490, 24992705]
- PRKCB (Protein kinase C beta type) acts on [this gene product] [PhosphoSite, iPTMnet; PMID 17164239, 21297032]
- ABL1 (Tyrosine-protein kinase ABL1) acts on [this gene product] [PhosphoSite; PMID 32792487]
- CAMK2A (Calcium/calmodulin-dependent protein kinase type II subunit alpha) activates [this gene product] [PhosphoSite, SIGNOR, iPTMnet; PMID 21642394]
- MAPK1 (Mitogen-activated protein kinase 1) activates [this gene product] [PhosphoSite, SIGNOR, iPTMnet; PMID 21297032]
- AR (Androgen receptor) regulates transcription of [this gene product] [HTRIdb; PMID 20610535]
- CREB1 (Cyclic AMP-responsive element-binding protein 1) induces transcription of [this gene product] [ExTRI, NTNU.Curated; PMID 16707484]
- JUN (Transcription factor Jun) induces transcription of [this gene product] [IntAct, TRRUST, DoRothEA confidence A; PMID 22348975]
- NFKB1 (Nuclear factor NF-kappa-B p105 subunit) induces transcription of [this gene product] [TRRUST, DoRothEA confidence D; PMID 22348975]
- RELA (Transcription factor p65) induces transcription of [this gene product] [TRRUST, DoRothEA confidence D; PMID 22348975]
- STAT1 (Signal transducer and activator of transcription 1-alpha/beta) induces transcription of [this gene product] [IntAct, TRRUST, DoRothEA confidence A; PMID 22348975]
- STAT3 (Signal transducer and activator of transcription 3) induces transcription of [this gene product] [IntAct, TRRUST, DoRothEA confidence A; PMID 22348975]
- Phosphorylation at Ser475 by CAMK2A [PhosphoSite]
- Phosphorylation at Tyr476 by ABL1 [PhosphoSite]
- Phosphorylation at Tyr478 by ABL1 [PhosphoSite]
- Phosphorylation at Ser490 by PRKCA [PhosphoSite]
- Phosphorylation at Thr494 by CAMK2A [PhosphoSite]; PRKCA [PhosphoSite]; PRKCB [PhosphoSite]
- Phosphorylation at Ser498 by MAPK1 [PhosphoSite]; CAMK2A [PhosphoSite]; PRKCA [PhosphoSite]; PRKCB [PhosphoSite]
- Phosphorylation at Ser502 by CAMK2A [PhosphoSite]
- Phosphorylation at Ser521 by CAMK2A [SIGNOR; PMID 21642394]
- Phosphorylation at Ser536 by PRKCA [PhosphoSite, SIGNOR; PMID 24505490]
- Phosphorylation at Thr540 by CAMK2A [SIGNOR; PMID 21642394]; PRKCA [PhosphoSite, SIGNOR; PMID 24505490]; PRKCB [PhosphoSite]
- Phosphorylation at Ser544 by MAPK1 [PhosphoSite, SIGNOR; PMID 21297032]; CAMK2A [SIGNOR; PMID 21642394]; PRKCA [PhosphoSite, SIGNOR; PMID 24505490]; PRKCB [PhosphoSite]
- Phosphorylation at Ser547 by CAMK2A [SIGNOR; PMID 21642394]
- Phosphorylation at Ser548 by CAMK2A [SIGNOR; PMID 21642394]
- Phosphorylation at Ser659 by CAMK2A [PhosphoSite]
- Binding partners, no direction known: [this gene product] [BioGRID, HINT; PMID 14982937, 21319793]

Intercellular roles and location: intracellular, plasma membrane, receptor, transmembrane

Target: NOX5
Identifier: Q96PH1
Protein name: NADPH oxidase 5